L-histidine degradation into L-glutamate in Streptococcus pyogenes serotype M4 (strain MGAS10750)

Class: Amino-acid degradation

Sub-pathway: N-formimidoyl-L-glutamate from L-histidine
Step 3 of 3: Imidazolonepropionase, gene hutI (MGAS10750_Spy1862), UniProt Q1J4C4, EC 3.5.2.7
  4-imidazolone-5-propanoate + H2O = N-formimidoyl-L-glutamate [RHEA:23660]
  Cofactors: Zn(2+), Fe(3+)
  Location: Cytoplasm
  Function: Catalyzes the hydrolytic cleavage of the carbon-nitrogen bond in imidazolone-5-propanoate to yield N-formimidoyl-L-glutamate. It is the third step in the universal histidine degradation pathway.
  Evidence for the pathway: by sequence model

Sub-pathway: L-glutamate from N-formimidoyl-L-glutamate (hydrolase route)
Step 1 of 1: Formimidoylglutamase, gene hutG (MGAS10750_Spy1870), UniProt Q1J4B6, EC 3.5.3.8
  N-formimidoyl-L-glutamate + H2O = formamide + L-glutamate [RHEA:22492]
  Cofactors: Mn(2+)
  Function: Catalyzes the conversion of N-formimidoyl-L-glutamate to L-glutamate and formamide.
  Evidence for the pathway: by sequence model
